Pathway: protein lipoylation via endogenous pathway
Organism: Pseudomonas syringae pv. tomato (strain ATCC BAA-871 / DC3000)

Class: Protein modification

Sub-pathway: protein N(6)-(lipoyl)lysine from octanoyl-[acyl-carrier-protein]
Step 1 of 2: Octanoyltransferase, gene lipB (PSPTO_4819), UniProt Q87VW6, EC 2.3.1.181
  octanoyl-[ACP] + L-lysyl-[protein] = N(6)-octanoyl-L-lysyl-[protein] + holo-[ACP] + H(+) [RHEA:17665]
  Location: Cytoplasm
  Evidence for the pathway: by sequence model
Step 2 of 2: Lipoyl synthase, gene lipA (PSPTO_4818), UniProt Q87VW7, EC 2.8.1.8
  [[Fe-S] cluster scaffold protein carrying a second [4Fe-4S](2+) cluster] + N(6)-octanoyl-L-lysyl-[protein] + 2 oxidized [2Fe-2S]-[ferredoxin] + 2 S-adenosyl-L-methionine + 4 H(+) = [[Fe-S] cluster scaffold protein] + N(6)-[(R)-dihydrolipoyl]-L-lysyl-[protein] + 4 Fe(3+) + 2 hydrogen sulfide + 2 5'-deoxyadenosine + 2 L-methionine + 2 reduced [2Fe-2S]-[ferredoxin] [RHEA:16585]
  Cofactors: [4Fe-4S] cluster
  Location: Cytoplasm
  Function: Catalyzes the radical-mediated insertion of two sulfur atoms into the C-6 and C-8 positions of the octanoyl moiety bound to the lipoyl domains of lipoate-dependent enzymes, thereby converting the octanoylated domains into lipoylated derivatives.
  Evidence for the pathway: by sequence model
